Reaction: PMF (MNXM01) [side 1] + Cu(2+) (MNXM731166) [side 2] + K(+) (MNXM95) [side 1] = PMF (MNXM01) [side 2] + Cu(2+) (MNXM731166) [side 1] + K(+) (MNXM95) [side 2]
Mass and charge balanced. Transport between compartments.

The same reaction in each source database:
- BiGG: H+ [cytosol] + Potassium [cytosol] + Copper [periplasm] = Copper [cytosol] + H+ [periplasm] + Potassium [periplasm]

Names: Copper Cu2 transport out via proton antiport periplasm

Source identifiers: BiGG CU2t4pp
MetaNetX MNXR155401
